SynGO synapse annotation of Nrxn2
Organism: Mus musculus
Type: Gene Ontology causal activity model
Rationale: Figure 1: Constitutive deletion of Nrxn2 increases CA3→CA1 synaptic connections in the hippocampus. Figure 4: STORM superresolution microscopy reveals that the pan-neuronal Nrxn2 deletion (Nrxn2 nKO) increases the excitatory synapse density in the CA1 region. Figure 5: Conditional deletion of Nrxn2 from the hippocampus of adolescent mice enhances the strength of CA3→CA1 synaptic connections "dSTORM imaging of hippocampal sections that were double-labeled for the presynaptic marker Bassoon and the postsynaptic marker Homer1 revealed that, as expected, Bassoon and Homer1 were localized adjacent to each other in large "macroclusters". Notably, the density of Bassoon and Homer1 macroclusters was greatly elevated (>100% increase) in Nrxn2 nKO mice (Fig. 4, D and E)." "In analyzing the dSTORM data, we also noted that the Nrxn2 nKO enlarged the size of Homer1 but not of Bassoon clusters, as revealed by an increase (~75%) in cluster volume, cluster size, particle numbers per cluster, and particle density per cluster (Fig. 4, F and G). This finding suggests that the Nrxn2 nKO enhances the size of postsynaptic but not presynaptic specializations in addition to elevating the synapse density." Authors summarized these data as: "Here we show that Nrxn2, different from Nrxn1 and Nrxn3, functions to restrict, instead of enabling, synapse assembly in the hippocampus. This finding was confirmed by electrophysiological analyses of three different genetic Nrxn2 manipulations, constitutive global deletions (Fig. 1), neuron-specific deletions (Fig. 3), and conditional deletions in which Nrxn2 was selectively ablated postdevelopmentally (Fig. 5). The presence of an increase in synaptic connections induced by the Nrxn2 deletion was established using dSTORM superresolution microscopy (Fig. 4).". Experimental description: Evidence for species, from main text: "Thus, we generated Nrxn2 conditional KO (cKO) mice that enable the deletion of all Nrxn2 isoforms." The Nrxn2 conditional knockout, described in Figure 1a, affects both Nrxn2-alpha and Nrxn2-beta; "To examine the function of Nrxn2, we generated cKO and constitutive KO mice that delete expression of all functional Nrxn2 transcripts (Fig. 1A), in contrast to the constitutive Nrxn2α KO mice that we reported earlier, and that do not delete Nrxn2β expression (32)."
Gene products: Nrxn2

Annotated activities:
1. activity of Nrxn2 [electrophysiology assay, knockout, super-resolution microscopy: PMID 36608123]
   part of: regulation of postsynapse assembly (occurs in hippocampal formation) [PMID 36608123]